Urea degradation in Corynebacterium glutamicum (strain R)

Class: Nitrogen metabolism

Sub-pathway: CO(2) and NH(3) from urea (urease route)
Step 1 of 1: Urease subunit gamma, gene ureA (cgR_0103), UniProt A4QA21, EC 3.5.1.5
  urea + 2 H2O + H(+) = hydrogencarbonate + 2 NH4(+) [RHEA:20557]
  Location: Cytoplasm
  Evidence for the pathway: by sequence model
Step 1 of 1: Urease subunit beta, gene ureB (cgR_0104), UniProt A4QA22, EC 3.5.1.5
  urea + 2 H2O + H(+) = hydrogencarbonate + 2 NH4(+) [RHEA:20557]
  Location: Cytoplasm
  Evidence for the pathway: by sequence model
